Sulfolipid biosynthesis in Mycobacterium tuberculosis
Subsystem of Rienksma2014 - Genome-scale constraint-based metabolic model of M.tuberculosis (BioModels MODEL1411110000), a genome-scale metabolic model of Mycobacterium tuberculosis. It holds 4 reactions and 6 genes.

- 3-Phosphoadenylyl sulfate + alpha,alpha-Trehalose => Adenosine 3,5-bisphosphate + alpha,alpha-Trehalose-2-sulfate in the cytoplasm. TRESU (EC 2.8.2.-), encoded by Rv1373 or Rv2267c or Rv3529c.
- alpha,alpha-Trehalose-2-sulfate + Palmitoyl-CoA => CoA + SL659 in the cytoplasm. PAPA2 (EC 2.3.1.-), encoded by Rv3820c.
- hydroxyphthioceranoyl-CoA + SL659 => CoA + SL1278 (SL-1 precursor) in the cytoplasm. PAPA1 (EC 2.3.1.-), encoded by Rv3824c.
- SL1278 (SL-1 precursor) + 2 hydroxyphthioceranoyl-CoA => 2 CoA + sulfolipid-1 in the cytoplasm. MMPL8, encoded by Rv3823c.